nitrogen fixation II (flavodoxin)

2 reactions in ModelSEED biochemistry, ordered through shared intermediates.

1. reduced flavodoxin:dinitrogen oxidoreductase (ATP-hydrolysing) (rxn20288): H2O + ATP + 7 H+ + N2 + 6 Reduced-flavodoxins <=> ADP + Phosphate + 2 NH3 + 6 Oxidized-flavodoxins. EC 1.19.6.1
2. unnamed reaction (rxn46323): 16 H2O + 16 ATP + N2 + 4 Reduced-flavodoxins <=> 16 ADP + 16 Phosphate + 2 NH3 + 6 H+ + H2 + 4 Oxidized-flavodoxins. EC 1.19.6.1

Classes: Nitrogen fixation; Nitrogen Compound Metabolism; Inorganic Nutrient Metabolism; Degradation/Utilization/Assimilation